Acetyltropine
KEGG compound C12452
Also called: 3-Acetyltropine

[Properties]
  Formula: C10H17NO2
  Exact mass: 183.1259
  Mol weight: 183.25

[Reactions]
  Acetyl-CoA + Tropine <=> CoA + Acetyltropine (R06735, EC 2.3.1.185)

[Pathways]
  Tropane, piperidine and pyridine alkaloid biosynthesis (map00960)

[Classification]
  Phytochemical compounds > Alkaloids > Alkaloids derived from ornithine > Tropane alkaloids

[Cross-references]
  CAS: 3423-27-6
  PubChem: 582842
  KNApSAcK: C00025551
  J-GLOBAL: J132.951K
